Organism: Bacillus cereus (strain 03BB102)

Sub-pathway: AMP from ADP
Step 1 of 1: Adenylate kinase, gene adk (BCA_0160), UniProt C1ET60, EC 2.7.4.3
  AMP + ATP = 2 ADP [RHEA:12973]
  Location: Cytoplasm
  Function: Catalyzes the reversible transfer of the terminal phosphate group between ATP and AMP. Plays an important role in cellular energy homeostasis and in adenine nucleotide metabolism.
  Evidence for the pathway: by sequence model

Pathway: AMP biosynthesis via salvage pathway (purine metabolism) in Bacillus cereus (strain 03BB102).
